Curated chemical-gene interactions, Comparative Toxicogenomics Database
Organism: Homo sapiens

The compound results in decreased phosphorylation of protein:
- EIF4EBP1, RPS6KB1 (PMID 16033649)
- MAPK1, MAPK3 (PMID 24493623)
- RPS6 (PMID 16195324)

The compound results in decreased activity of protein:
- ABCB11 (PMID 23956101)
- CYP1B1 (PMID 33814510)
- ESR1 (PMID 16954435)
- MTOR (PMID 16033649)

The compound results in decreased expression of mRNA:
- BCL2, DPYD, TYMS (PMID 19764996)
- CIP2A (PMID 24493623)

The compound results in decreased expression of protein:
- CCND1, RB1 (PMID 16954435)
- MTOR (PMID 24493623)
- VEGFA (PMID 20828385)

The compound results in increased phosphorylation of protein:
- AKT1, MAPK1, MAPK3 (PMID 24392034)

The compound results in increased expression of mRNA:
- CASP3, CDKN1A (PMID 19764996)

The compound results in increased expression of protein:
- F3 (PMID 25569083)

Interactions in context:
- Arsenic Trioxide affects the reaction [the compound results in increased phosphorylation of AKT1 protein] (PMID 24392034)
- the compound binds to and results in decreased activity of AR protein (PMID 25752796)
- Fluorouracil promotes the reaction [the compound results in increased expression of CASP3 mRNA] (PMID 19764996)
- [S 1 (combination) co-treated with the compound] results in increased expression of CASP3 protein (PMID 19764996)
- the compound promotes the reaction [Fluorouracil results in increased expression of CASP3 mRNA] (PMID 19764996)
- Fluorouracil promotes the reaction [the compound results in increased expression of CDKN1A mRNA] (PMID 19764996)
- [S 1 (combination) co-treated with the compound] results in increased expression of CDKN1A protein (PMID 19764996)
- the compound promotes the reaction [Fluorouracil results in increased expression of CDKN1A mRNA] (PMID 19764996)
- Chloroquine inhibits the reaction [the compound results in decreased expression of CIP2A protein] (PMID 24493623)
- CIP2A protein results in decreased susceptibility to [Antineoplastic Agents, Immunological co-treated with the compound] (PMID 24493623)
- KRAS protein mutant form inhibits the reaction [the compound inhibits the reaction [CIP2A protein binds to MTOR protein]] (PMID 24493623)
- leupeptin inhibits the reaction [the compound results in decreased expression of CIP2A protein] (PMID 24493623)
- the compound inhibits the reaction [CIP2A protein binds to MTOR protein] (PMID 24493623)
- the compound results in decreased expression of and results in increased degradation of CIP2A protein (PMID 24493623)
- the compound inhibits the reaction [Sunitinib results in increased expression of and results in increased secretion of CXCL8 protein] (PMID 22532600)
- Cisplatin promotes the reaction [the compound inhibits the reaction [MTOR protein results in increased phosphorylation of EIF4EBP1 protein]] (PMID 21358348)
- [Sunitinib co-treated with the compound] results in decreased phosphorylation of EIF4EBP1 protein (PMID 22532600)
- the compound inhibits the reaction [MTOR protein results in increased phosphorylation of EIF4EBP1 protein] (PMID 21358348)
- the compound inhibits the reaction [Sunitinib results in increased expression of and results in increased secretion of IL6 protein] (PMID 22532600)
- KRAS protein mutant form inhibits the reaction [the compound results in decreased expression of MTOR protein] (PMID 24493623)
- KRAS protein mutant form inhibits the reaction [the compound results in decreased phosphorylation of MAPK1 protein] (PMID 24493623)
- KRAS protein mutant form inhibits the reaction [the compound results in decreased phosphorylation of MAPK3 protein] (PMID 24493623)
- KRAS protein mutant form results in decreased susceptibility to the compound (PMID 24493623)
- Arsenic Trioxide inhibits the reaction [the compound results in increased phosphorylation of MAPK1 protein] (PMID 24392034)
- the compound inhibits the reaction [Arsenic Trioxide results in increased phosphorylation of MAPK1 protein] (PMID 24392034)
- Arsenic Trioxide inhibits the reaction [the compound results in increased phosphorylation of MAPK3 protein] (PMID 24392034)
- the compound inhibits the reaction [Arsenic Trioxide results in increased phosphorylation of MAPK3 protein] (PMID 24392034)
- Cisplatin promotes the reaction [the compound inhibits the reaction [MTOR protein results in increased phosphorylation of RPS6 protein]] (PMID 21358348)
- the compound inhibits the reaction [MTOR protein results in increased phosphorylation of RPS6 protein] (PMID 21358348)
- the compound binds to and results in decreased activity of PGR protein (PMID 25752796)
- the compound promotes the reaction [2-(4-hydroxyphenyl)-3-methyl-1-(4-(2-piperidin-1-yl-ethoxy)-benzyl)-1H-indol-5-ol results in decreased phosphorylation of RB1 protein] (PMID 16954435)
- the compound promotes the reaction [2-(4-hydroxyphenyl)-3-methyl-1-(4-(2-piperidin-1-yl-ethoxy)-benzyl)-1H-indol-5-ol results in decreased phosphorylation of RPS6KB1 protein] (PMID 16954435)
- the compound binds to and results in decreased activity of THRA protein (PMID 25752796)
- [Sunitinib co-treated with the compound] results in decreased phosphorylation of TSC2 protein (PMID 22532600)

Effects on cell and tissue processes:
- KRAS protein mutant form inhibits the reaction [the compound results in decreased activation of protein kinase B activity], in Colon, Cell Line, Tumor (PMID 24493623)
- the compound results in decreased activation of protein kinase B activity, in Colon, Cell Line, Tumor (PMID 24493623)
- Fluorouracil promotes the reaction [the compound results in increased apoptotic process], in Stomach, Cell Line, Tumor (PMID 19764996)
- S 1 (combination) promotes the reaction [the compound results in increased apoptotic process] (PMID 19764996)
- [the compound co-treated with Arsenic Trioxide] results in increased apoptotic process, in Breast, Cell Line, Tumor (PMID 24392034)
- [the compound co-treated with Paclitaxel] results in increased apoptotic process, in Prostate, Cell Line, Tumor (PMID 19694375)
- the compound promotes the reaction [Fluorouracil results in increased apoptotic process], in Stomach, Cell Line, Tumor (PMID 19764996)
- the compound promotes the reaction [S 1 (combination) results in increased apoptotic process] (PMID 19764996)
- the compound results in increased apoptotic process, in B-Lymphocytes, Tumor Cells, Cultured (PMID 16195324)
- the compound results in increased apoptotic process, in Prostate, Cell Line, Tumor (PMID 19694375)
- the compound results in increased apoptotic process, in Stomach, Cell Line, Tumor (PMID 19764996)
- the compound results in increased apoptotic process (PMID 19764996)
- the compound results in increased apoptotic process, in Breast, Cell Line, Tumor (PMID 24392034)
- [the compound co-treated with Docetaxel] results in decreased cell cycle, in Prostate, Cell Line, Tumor (PMID 19706800)
- [the compound co-treated with Fluorouracil] results in decreased cell cycle, in Mammary Glands, Human, Cell Line, Tumor (PMID 19706800)
- [the compound co-treated with Paclitaxel] results in decreased cell cycle, in Prostate, Cell Line, Tumor (PMID 19694375)
- the compound results in decreased cell cycle, in Prostate, Cell Line, Tumor (PMID 19694375, 19706800)
- the compound results in decreased cell cycle, in Mammary Glands, Human, Cell Line, Tumor (PMID 19706800)
- the compound results in decreased cell cycle, in B-Lymphocytes (PMID 20828385)
- Fluorouracil promotes the reaction [the compound results in decreased cell population proliferation], in Stomach, Cell Line, Tumor (PMID 19764996)
- palbociclib inhibits the reaction [the compound results in decreased cell population proliferation], in Pancreas, Cell Line, Tumor (PMID 24986516)
- S 1 (combination) promotes the reaction [the compound results in decreased cell population proliferation] (PMID 19764996)
- [the compound co-treated with Arsenic Trioxide] results in decreased cell population proliferation, in Breast, Cell Line, Tumor (PMID 24392034)
- [the compound co-treated with Arsenic Trioxide] results in decreased cell population proliferation, in MCF-7 Cells (PMID 24392034)
- [the compound co-treated with Docetaxel] results in decreased cell population proliferation, in Prostate, Cell Line, Tumor (PMID 19706800)
- [the compound co-treated with Fluorouracil] results in decreased cell population proliferation, in Mammary Glands, Human, Cell Line, Tumor (PMID 19706800)
- [the compound co-treated with Gemcitabine] results in decreased cell population proliferation, in Stomach, Cell Line, Tumor (PMID 19764996)
- [the compound co-treated with Paclitaxel] results in decreased cell population proliferation, in Prostate, Cell Line, Tumor (PMID 19694375)
- [the compound co-treated with Paclitaxel] results in decreased cell population proliferation, in Stomach, Cell Line, Tumor (PMID 19764996)
- the compound inhibits the reaction [palbociclib results in decreased cell population proliferation], in Pancreas, Cell Line, Tumor (PMID 24986516)
- the compound promotes the reaction [Fluorouracil results in decreased cell population proliferation], in Stomach, Cell Line, Tumor (PMID 19764996)
- the compound promotes the reaction [S 1 (combination) results in decreased cell population proliferation] (PMID 19764996)
- the compound results in decreased cell population proliferation, in B-Lymphocytes, Tumor Cells, Cultured (PMID 16195324)
- the compound results in decreased cell population proliferation, in Prostate, Cell Line, Tumor (PMID 19694375, 19706800)
- the compound results in decreased cell population proliferation, in Mammary Glands, Human, Cell Line, Tumor (PMID 19706800)
- the compound results in decreased cell population proliferation, in B-Lymphocytes (PMID 20828385)
- the compound results in decreased cell population proliferation, in Stomach, Cell Line, Tumor (PMID 19764996)
- the compound results in decreased cell population proliferation (PMID 19764996)
- the compound results in decreased cell population proliferation, in Pancreas, Cell Line, Tumor (PMID 24986516)
- TSC2 mutant form affects the reaction [palbociclib inhibits the reaction [the compound results in decreased cell population proliferation]], in Pancreas, Cell Line, Tumor (PMID 24986516)
- TSC2 mutant form affects the reaction [the compound inhibits the reaction [palbociclib results in decreased cell population proliferation]], in Pancreas, Cell Line, Tumor (PMID 24986516)
- the compound promotes the reaction [Antineoplastic Agents, Immunological results in increased negative regulation of cell population proliferation], in Colon, Cell Line, Tumor (PMID 24493623)
- the compound results in increased negative regulation of cell population proliferation, in Colon, Cell Line, Tumor (PMID 24493623)
- [the compound co-treated with Arsenic Trioxide] results in increased negative regulation of mitotic cell cycle, in MCF-7 Cells (PMID 24392034)
- [the compound co-treated with Arsenic Trioxide] results in increased negative regulation of mitotic cell cycle, in Breast, Cell Line, Tumor (PMID 24392034)
- the compound results in increased response to antineoplastic agent, in Colon, Cell Line, Tumor (PMID 24493623)
- [the compound results in increased response to antineoplastic agent] which results in increased susceptibility to Antineoplastic Agents, Immunological, in Colon, Cell Line, Tumor (PMID 24493623)

Compound: temsirolimus (MeSH C401859)
